Relations of Homo sapiens ACADS in PathBank, through Pathway Commons
These relations were computed from reaction records, so a cited paper may support only one of the underlying steps.

ACADS catalyses a step that follows the step catalysed by MECR.
ACADS catalyses a step that precedes the step catalysed by MECR.